CDK1: pathway-derived functional interactions
Reactome functional interaction network. Organism: Homo sapiens.

- CDK1 acts on [activation, catalysis] BUB1, ERCC6L, FBXO5, FOXM1, GOLGA2, GORASP1, RAB1A.
- CDK1 acts on [activation] RXRA, TP73.
- CDK1 acts on [catalysis, same complex, shared input] B9D2, BORA, NUMA1, RPS27A, UBA52, UBB, UBC.
- CDK1 acts on [catalysis, same complex] CKAP5, CLASP1, DYNC1H1, DYNC1I2, DYNLL1, MAPRE1, NDE1, PAFAH1B1.
- CDK1 acts on [catalysis, same reaction] INCENP.
- CDK1 acts on [catalysis] AAAS, AHCTF1, AURKB, BIRC5, CBFB, CDCA5, CDCA8, CENPA, CENPC, CENPE, CENPF, CENPH, CENPI, CENPK, CENPL, CENPM, CENPN, CENPO, CENPP, CENPQ, CENPS, CENPT, CENPU, CLASP2, CLIP1, DSN1, DYNC1I1, DYNC1LI1, DYNC1LI2, DYNLL2, FZR1, H4C1, HJURP, ITGB3BP, KIF18A, KIF2A, KIF2B, KIF2C, KNL1, KNTC1, LBR, LMNA, LPIN1, MAD1L1, MAP2K1, MAPK6, MASTL, MDM2, MIS12, MIS18BP1, NCAPD2, NCAPD3, NCAPG, NCAPG2, NCAPH, NCAPH2, NDC1, NDC80, NDEL1, NEK9, NSL1, NUDC, NUF2, NUP107, NUP133, NUP153, NUP155, NUP160, NUP188, NUP205, NUP210, NUP214, NUP35, NUP37, NUP42, NUP43, NUP50, NUP54, NUP58, NUP62, NUP85, NUP88, NUP93, NUP98, OBI1, PDS5A, PDS5B, PHF8, PMF1, POM121, POM121C, PPP1CC, RAB8A, RAD21, RAE1, RANBP2, RANGAP1, RCC2, RPS27, RUNX2, SEC13, SEH1L, SGO1, SGO2, SKA1, SKA2, SMC1A, SMC2, SMC3, SMC4, SPC24, SPC25, SPDL1, STAG1, STAG2, TAOK1, TICRR, TPR, USO1, VCPIP1, WAPL, ZW10, ZWILCH, ZWINT.
- CDK1 acts on and is acted on by [activation, catalysis, same complex, shared input] BUB1B.
- CDK1 acts on and is acted on by [activation, catalysis] CDC25B, XPO1.
- CDK1 acts on and is acted on by [catalysis, same complex, same reaction, shared input] PLK1.
- CDK1 acts on and is acted on by [catalysis, same complex, shared input] ANAPC1, ANAPC10, ANAPC11, ANAPC15, ANAPC16, ANAPC2, ANAPC4, ANAPC5, ANAPC7, BUB3, CDC16, CDC20, CDC23, CDC26, CDC27, MAD2L1, UBE2C, UBE2D1, UBE2E1, UBE2S.
- CDK1 inhibits (-) [inhibition, same complex, shared input] CCNB1.
- CDK1 is acted on by [activation, catalysis, inhibition] WEE1.
- CDK1 is acted on by [activation] SEPTIN2.
- CDK1 is acted on by [catalysis] ADRM1, CCNH, CDC25A, CDC25C, CDK7, EIF2AK2, MNAT1, PKMYT1, PSMA1, PSMA2, PSMA3, PSMA4, PSMA5, PSMA6, PSMA7, PSMB1, PSMB2, PSMB3, PSMB4, PSMB5, PSMB6, PSMB7, PSMC1, PSMC2, PSMC3, PSMC4, PSMC5, PSMC6, PSMD1, PSMD11, PSMD12, PSMD13, PSMD14, PSMD2, PSMD3, PSMD6, PSMD7, PSMD8, SEM1.
- CDK1 is acted on by [expression control] ATF1, E2F1, E2F4, ETS2, MYB, SP1.
- CDK1 is functionally linked, without direction, to [same complex, same reaction, shared input] CCNA2.
- CDK1 is functionally linked, without direction, to [same complex, shared input] AHI1, AJUBA, B9D1, C2CD3, CC2D2A, CCNA1, CCNB2, CEP164, CEP83, CEP89, FBF1, HMMR, MARK4, MCM8, MKS1, MZT1, MZT2A, MZT2B, NEDD1, NME7, NPHP1, NPHP4, ORC1, ORC2, ORC3, ORC4, ORC5, ORC6, RAB11A, RAB3IP, RPGRIP1L, SCLT1, SFN, TCTN1, TCTN2, TCTN3, TMEM216, TMEM67, TPX2, TTBK2, TUBG1, TUBG2, TUBGCP2, TUBGCP3, TUBGCP4, TUBGCP5, TUBGCP6.
- CDK1 is functionally linked, without direction, to [same complex] ACTR1A, AKAP9, ALMS1, AURKA, CCNE2, CCP110, CDK5RAP2, CEP131, CEP135, CEP152, CEP162, CEP192, CEP250, CEP290, CEP41, CEP43, CEP57, CEP63, CEP70, CEP72, CEP76, CEP78, CEP97, CETN2, CNTRL, CPAP, CSNK1D, CSNK1E, DCTN1, DCTN2, DCTN3, HAUS1, HAUS2, HAUS3, HAUS4, HAUS5, HAUS6, HAUS7, HAUS8, HSP90AA1, IQCB1, KIF24, NEK2, NINL, ODF2, OFD1, PCM1, PCNT, PLK4, PPP2R1A, PRKACA, PRKAR2B, SDCCAG8, SFI1, SSNA1, TUBA1A, TUBA4A, TUBB, TUBB4A, TUBB4B, YWHAE, YWHAG.